Cd2ap, Inppl1 mouse PMID:28878342
GO-CAM causal activity model. Organism: Mus musculus.

Activities:
1. activity of Inppl1 [PMID 28878342]
   occurs in: podocyte [PMID 28878342]
   is causally upstream of or within gene expression [PMID 28878342]
2. activity of Cd2ap [PMID 28878342]
   occurs in: podocyte [PMID 28878342]
   is causally upstream of or within gene expression [PMID 28878342]
3. activity of Inppl1 [PMID 28878342]
   occurs in: podocyte [PMID 28878342]
   is causally upstream of or within apoptotic process [PMID 28878342]
4. activity of Cd2ap [PMID 28878342]
   occurs in: podocyte [PMID 28878342]
   is causally upstream of or within apoptotic process [PMID 28878342]
5. activity of Cd2ap [PMID 28878342]
   occurs in: podocyte [PMID 28878342]
   is causally upstream of or within phosphatidylinositol 3-kinase/protein kinase B signal transduction [PMID 28878342]
6. activity of Inppl1 [PMID 28878342]
   occurs in: podocyte [PMID 28878342]
   is causally upstream of or within phosphatidylinositol 3-kinase/protein kinase B signal transduction [PMID 28878342]
7. activity of Cd2ap [PMID 28878342]
   occurs in: podocyte [PMID 28878342]
   is causally upstream of or within ERK1 and ERK2 cascade [PMID 28878342]
8. activity of Inppl1 [PMID 28878342]
   occurs in: podocyte [PMID 28878342]
   is causally upstream of or within ERK1 and ERK2 cascade [PMID 28878342]
9. activity of Cd2ap [PMID 28878342]
   is causally upstream of or within response to oxidative stress [PMID 28878342]

Gene products: Cd2ap, Inppl1